Propyl cinnamate (cpd03801) in ModelSEED biochemistry

formula C12H14O2, charge 0, mass 190.0; SMILES CCCOC(=O)/C=C/c1ccccc1; InChIKey OLLPXZHNCXACMM-CMDGGOBGSA-N

Synonyms: 3-Phenylpropenoic acid propyl ester

KEGG C06360

Formed in:
- trans-Cinnamoyl beta-D-glucoside + Optal <=> D-Glucose + Propyl cinnamate (rxn06843, EC 2.3.1.152)
- trans-Cinnamoyl beta-D-glucoside + Optal <=> beta-D-Glucose + Propyl cinnamate (rxn15508, EC 2.3.1.152)
- trans-Cinnamoyl beta-D-glucoside + Optal <=> Propyl cinnamate + alpha-D-Glucose (rxn15509, EC 2.3.1.152)